Organism: Homo sapiens
Source: HGNC, mainclass

Members (5):
1. MAPKAP1, MLST8, MTOR, PRR5, RICTOR

Category: MTOR complex 2